One subsystem of Konduru2020 - Genome-scale metabolic reconstruction and in silico analysis of rice leaf blight pathogen, Xanthomonas oryzae (BioModels MODEL1912100001), a genome-scale metabolic model of Xanthomonas oryzae: 6 reactions and 4 genes.

reaction | equation | compartment | EC | gene rule | PMID
3OPOR | CoA + Malonate semialdehyde + NAD+ -> Acetyl-CoA + CO2 + NADH | cytosol or cell or cytosol | 1.2.1.18 | XOO1842 | -
Methylmalonate semialdehyde dehydrogenase | CoA + H2O + (S)-Methylmalonate semialdehyde + NAD+ -> H+ + Bicarbonate + NADH + Propanoyl-CoA | cytosol or cell or cytosol | 1.2.1.27 | XOO1842 | -
2-methylcitrate synthase | H2O + Oxaloacetate + Propanoyl-CoA -> 2-Methylcitrate + CoA + H+ | cytosol or cell or cytosol | 2.3.3.5 | XOO0893 | -
HBTCHL | 2-Methylcitrate <-> cis-2-Methylaconitate + H2O | cytosol or cell or cytosol | 4.2.1.99 | - | -
MICDH | cis-2-Methylaconitate + H2O -> methylisocitrate | cytosol or cell or cytosol | 4.2.1.79 | XOO2862 | -
Methylisocitrate lyase | methylisocitrate <-> Pyruvate + Succinate | cytosol or cell or cytosol | 4.1.3.30 | XOO0892 | -

Genes: XOO0892, XOO1842, XOO0893, XOO2862

Subsystem: Propanoate metabolism